2,4-dinitroanisole degradation

Organisms with evidence: Nocardioides sp. JS1661
Source: MetaCyc

Identifier: PWY-7628
Pathway class: Nitroaromatic Compound Degradation
Expected taxonomic range: Bacteria

Reactions in order:
1. 2,4-dinitroanisole + H2O => 2,4-dinitrophenol + methanol + H+ (EC 3.3.2.14; RXN-16303)
   enzyme: 2,4-dinitroanisole hydrolase [Nocardioides sp. JS1661], encoded by dnhB (A0A096ZED0) + dnhA (A0A096ZEC9)

Genes (2): dnhB, dnhA
